Regulated entity: PCNT
Type: protein
Organism: Homo sapiens
Identifier: O95613
Protein name: Pericentrin

Curated causal relations that act on it:
- CEP68 (Centrosomal protein of 68 kDa) up-regulates the activity of PCNT by relocalization.
  Evidence (PMID 25503564): We also found that Cep68 forms a complex with Cep215 (also known as Cdk5Rap2) and PCNT (also known as pericentrin), two PCM (pericentriolar material) proteins involved in centriole engagement.  Cep68 stabilization increases the amount of PCNT at metaphase centrosomes, but does not affect its removal at the end of mitosis
- PCM1 (Pericentriolar material 1 protein) up-regulates PCNT by relocalization.
  Evidence (PMID 12403812; Homo sapiens): Rna silencing of pcm-1 leads to reduced assembly of centrin, pericentrin, and ninein at the centrosome